Tefm: innate immunity interactions
Curated in InnateDB. Organism: Mus musculus.

- Stat4 interacts with Tefm (transcriptional regulation; Tefm dna). chromatin immunoprecipitation array, T cell, PMID 19710469